Reaction: 3a-(2-amino-2-carboxyethyl)-4,5-dioxo-4,5,6,7,8,9-hexahydroquinoline-7,9-dicarboxylate + 3 O2 = pyrroloquinoline quinone + 2 H2O2 + 2 H2O
Not balanced or not checked.
Compounds:
- 3a-(2-amino-2-carboxyethyl)-4,5-dioxo-4,5,6,7,8,9-hexahydroquinoline-7,9-dicarboxylate (MNXM1372077; seedM:cpd23266), C14H14N2O8, charge -2, SMILES [NH3+]C(CC1=CC2C(=C(O)C1=O)NC(C(=O)[O-])CC2C(=O)[O-])C(=O)[O-]
- O2 (MNXM735438; chebi:15379), O2, charge 0, SMILES O=O
- pyrroloquinoline quinone (MNXM601; chebi:58442), C14H3N2O8, charge -3, SMILES O=C([O-])C1=CC2=C(N1)C1=C(N=C(C(=O)[O-])C=C1C(=O)[O-])C(=O)C2=O
- H2O2 (MNXM732620; chebi:16240), H2O2, charge 0, SMILES [H]OO[H]
- H2O (WATER; mnx:WATER), H2O, charge 0, SMILES [H]O[H]

The same reaction in each source database:
- ModelSEED: 3 O2 + 3a-(2-amino-2-carboxyethyl)-4,5-dioxo-4,5,6,7,8,9-hexahydroquinoline-7,9-dicarboxylate = 2 H2O + 2 H2O2 + 3 H+ + Pyrroloquinoline-quinone

Names: RXN-11181.c

Source identifiers: ModelSEED rxn21466
MetaNetX MNXR175950
